MNXR136876: ethylsalicylate esterase

Reaction: ethanol + H(+) + salicylate = Ethyl salicylate + H2O
Mass and charge balanced.
Compounds:
- ethanol (MNXM1108092; chebi:16236), C2H6O, charge 0, SMILES CCO
- H(+) (MNXM1; mnx:PROTON), H, charge 1, SMILES [H+]
- salicylate (MNXM730078; chebi:30762), C7H5O3, charge -1, SMILES O=C([O-])C1=C(O)C=CC=C1
- Ethyl salicylate (MNXM11533; chebi:88839), C9H10O3, charge 0, SMILES CCOC(=O)C1=C(O)C=CC=C1
- H2O (WATER; mnx:WATER), H2O, charge 0, SMILES [H]O[H]

The same reaction in each source database:
- ModelSEED rxn12297 (ethylsalicylate esterase; RXNIM-6206): H2O + ethylsalicylate = H+ + Ethanol + SALC
